Relations of Homo sapiens SNORA3A in Comparative Toxicogenomics Database, through Pathway Commons

SNORA3A is affected by 2,3,7,8-tetrachlorodibenzodioxine [PMID 29704546]; alpha phellandrene [PMID 25075043]; bisphenol A [PMID 30903817]; chromium(6+) [PMID 30690063]; cisplatin [PMID 27392435]; doxorubicin [PMID 29803840]; sulforaphane [PMID 26833863].